cyclin-dependent kinase inhibitor 2D
KEGG ortholog K06623
Symbol: CDKN2D, P19, INK4D

Pathways:
- FoxO signaling pathway (map04068)
- Cell cycle (map04110)

Genes in model organisms:
- Homo sapiens (human): CDKN2D
- Mus musculus (house mouse): Cdkn2d
- Rattus norvegicus (rat): Cdkn2d
- Danio rerio (zebrafish): cdkn2d

Cross-references:
- GO: 0004861

References:
- Guan KL et al. Isolation and characterization of p19INK4d, a p16-related inhibitor specific to CDK6 and CDK4. Mol Biol Cell 7:57-70 (1996) PMID:8741839
